MNXR161893: Phospholipid: diacylglycerol acyltransferase (16:0/20:5(5Z,8Z,11Z,14Z,17Z)/20:4(5Z,8Z,11Z,14Z))

Reaction: 1,2-Diacyl-sn-glycerol(16:0/20:5(5Z,8Z,11Z,14Z,17Z)) + Phosphatidylethanolamine(16:1(9Z)/20:4(5Z,8Z,11Z,14Z)) = Triacylglycerol (16:0/20:5(5Z,8Z,11Z,14Z,17Z)/20:4(5Z,8Z,11Z,14Z)) + a 1-acyl-sn-glycero-3-phosphoethanolamine (n-C16:1)
Not balanced or not checked.
Compounds:
- 1,2-Diacyl-sn-glycerol(16:0/20:5(5Z,8Z,11Z,14Z,17Z)) (MNXM1091517; biggM:12dgr160205n3)
- Phosphatidylethanolamine(16:1(9Z)/20:4(5Z,8Z,11Z,14Z)) (MNXM1093862; biggM:pe1619Z204n6)
- Triacylglycerol (16:0/20:5(5Z,8Z,11Z,14Z,17Z)/20:4(5Z,8Z,11Z,14Z)) (MNXM1094183; biggM:tag160205n3204n6)
- a 1-acyl-sn-glycero-3-phosphoethanolamine (n-C16:1) (MNXM6601; metacycM:CPD0-2151), C21H42NO7P, charge 0, SMILES CCCCCCCCC=CCCCCCC(=O)OC[C@@H](O)COP(=O)([O-])OCC[NH3+]

The same reaction in each source database:
- BiGG PLDAGAT_PALM_EPA_ARA_PE_11_c (Phospholipid: diacylglycerol acyltransferase (16:0/20:5(5Z,8Z,11Z,14Z,17Z)/20:4(5Z,8Z,11Z,14Z))): 1-Acyl-sn-glycero-3-phosphoethanolamine (n-C16:1) + Triacylglycerol (16:0/20:5(5Z,8Z,11Z,14Z,17Z)/20:4(5Z,8Z,11Z,14Z)) = 1,2-Diacyl-sn-glycerol(16:0/20:5(5Z,8Z,11Z,14Z,17Z)) + Phosphatidylethanolamine(16:1(9Z)/20:4(5Z,8Z,11Z,14Z))
